Putative uncharacterized protein RPS6KA1 (gene RPS6KA1, UniProt A6NND1, HMDBP09489, locus 1p)

Organism: Homo sapiens
Type: enzyme

Associated metabolites
Adenosine triphosphate; ADP

References
PMID 16710414